Regulated entity: PHKG2
Type: protein
Organism: Homo sapiens
Identifier: P15735
Protein name: Phosphorylase b kinase gamma catalytic chain, liver/testis isoform

Curated causal relations that act on it:
- PHKA1 (Phosphorylase b kinase regulatory subunit alpha, skeletal muscle isoform) down-regulates the activity of PHKG2 by binding.
  Evidence (PMID 10487978; Homo sapiens): Phk is among the most complex of the protein kinases so far elucidated. It has one catalytic (gamma) subunit and three different regulatory (alpha, beta, and delta) subunits, a molecular mass of 1.3 X 106 daltons, and each holoenzyme molecule is presumed to contain four molecules of each subunit. The three regulatory subunits inhibit the phosphotransferase activity of the gamma subunit.
- PHKA2 (Phosphorylase b kinase regulatory subunit alpha, liver isoform) down-regulates the activity of PHKG2 by binding.
  Evidence (PMID 10487978; Homo sapiens): Phk is among the most complex of the protein kinases so far elucidated. It has one catalytic (gamma) subunit and three different regulatory (alpha, beta, and delta) subunits, a molecular mass of 1.3 X 106 daltons, and each holoenzyme molecule is presumed to contain four molecules of each subunit. The three regulatory subunits inhibit the phosphotransferase activity of the gamma subunit.